CERF complex (CECR2-containing remodeling factor complex)
Homo sapiens, CORUM

CERF displays an ATP hydrolyzing activity that is stimulated by nucleosomes. CERF plays a critical role in neurolation.

Functions: nucleus; DNA topological change; neurogenesis; generation of neurons; chromosome organization
Purification: anti tag coimmunoprecipitation; molecular sieving
Reference: PMID 15640247

Subunits (2):
- CECR2 (CECR2 histone acetyl-lysine reader): Chromatin remodeling regulator CECR2
- SMARCA1 (SNF2 related chromatin remodeling ATPase 1): Probable global transcription activator SNF2L1
